Pathway figure: InterferonG mediated cancer regression
Paper: Roles of IFN-γ in tumor progression and regression: a review. Dragica Jorgovanovic, et al. Biomark Res. 2020;8:49. PMC7526126, Fig. 3
Candidate Homo sapiens genes, from OCR of the figure and alias matching: EN1, CASP3, CASP8, CASP7, CASP9, SLC7A11, SLC3A2, HIF1A, VEGFA

Caption: Mechanisms of interferon-γ mediated cancer regression. The IFN-γ stimulates activation of JAK/STAT signaling in the TME what further drives increased caspase activity and downregulation of SLC7A11 and SLC3A2. Consequently, cancer cells undergone apoptosis directly or through induced lipid peroxidation and ferroptosis. IFN-γ induces fragility of Tregs and inhibits the formation of tumor blood vessels by downregulating VEGF-A. Additionally, tumor angiogenesis is inhibited by IFN-γ-induced endothelial cells destruction. Through stimulation of M1 macrophage polarization and inhibition of their M2 phenotype, it contributes to effective antitumor immune response. The IFN-γ can stimulate p16INK4a-Rb pathway and thus, tumor senescence, while IFN-γ-mediated activation of IDO1-Kyn-AhR-p27 pathway shifts tumors to a dormant state. Moreover, IFN-γ increases FN1 expression that limits cancer metastasis. SLC7A11-solute carrier family 7 member 11; SLC3A2-solute carrier family 3 member 2); IDO1-indoleamine 2,3-dioxygenase 1; Kyn-kynurenine; AhR-aryl hydrocarbon receptor; p27-cyclin-dependent kinase inhibitor 1B; p16INK4a-p16(INK4a) cyclin-dependent kinase; Rb-retinoblastoma; FN1-fibronectin-1
